Module: NAD biosynthesis, aspartate => quinolinate => NAD
KEGG module M00115
Class: Pathway modules > Metabolism of cofactors and vitamins > Cofactor and vitamin metabolism

Reaction steps
1. L-Aspartate => Iminoaspartate. L-Aspartate + Oxygen <=> Iminoaspartate + Hydrogen peroxide (R00481, EC 1.4.3.16); catalysed by L-aspartate oxidase (nadB, K00278). Genes: Arabidopsis AO; E. coli nadB. Alternatively: L-Aspartate + NAD+ <=> Iminoaspartate + NADH + H+ (R07410, EC 1.4.1.21, 1.4.1.29, 1.4.1.-); catalysed by aspartate dehydrogenase (nadX, ASPDH, K06989). Genes: human ASPDH. Alternatively: L-Aspartate + NADP+ <=> Iminoaspartate + NADPH + H+ (R07407, EC 1.4.1.21); catalysed by aspartate dehydrogenase (nadX, ASPDH, K06989). Genes: human ASPDH.
2. Iminoaspartate => Quinolinate. Quinolinate + 2 H2O + Orthophosphate <=> Iminoaspartate + Glycerone phosphate (R04292, EC 2.5.1.72); catalysed by quinolinate synthase (nadA, K03517). Genes: Arabidopsis QS; E. coli nadA.
3. Quinolinate => Nicotinate D-ribonucleotide. Nicotinate D-ribonucleotide + Diphosphate + CO2 <=> Quinolinate + 5-Phospho-alpha-D-ribose 1-diphosphate (R03348, EC 2.4.2.19); catalysed by nicotinate-nucleotide pyrophosphorylase (carboxylating) (nadC, QPRT, K00767). Genes: human QPRT; budding yeast BNA6; Arabidopsis QPT; E. coli nadC.
4. Nicotinate D-ribonucleotide => Deamino-NAD+. ATP + Nicotinate D-ribonucleotide <=> Diphosphate + Deamino-NAD+ (R03005, EC 2.7.7.1, 2.7.7.18); catalysed by nicotinate-nucleotide adenylyltransferase (nadD, K00969), nicotinamide mononucleotide adenylyltransferase (NMNAT, K06210). Genes: human NMNAT2, NMNAT3, NMNAT1; budding yeast NMA2, NMA1; Arabidopsis NMNAT; E. coli nadD.
5. Deamino-NAD+ => NAD+. ATP + Deamino-NAD+ + Ammonia <=> AMP + Diphosphate + NAD+ (R00189, EC 6.3.1.5, 6.3.5.1); catalysed by NAD+ synthase (nadE, K01916). Genes: E. coli nadE. Alternatively: ATP + Deamino-NAD+ + L-Glutamine + H2O <=> AMP + Diphosphate + NAD+ + L-Glutamate (R00257, EC 6.3.5.1); catalysed by NAD+ synthase (glutamine-hydrolysing) (NADSYN1, QNS1, K01950). Genes: human NADSYN1; budding yeast QNS1; Arabidopsis AT1G55090.

Required orthologs, block by block
1. L-aspartate oxidase (nadB, K00278) or aspartate dehydrogenase (nadX, ASPDH, K06989)
2. quinolinate synthase (nadA, K03517)
3. nicotinate-nucleotide pyrophosphorylase (carboxylating) (nadC, QPRT, K00767)
4. nicotinate-nucleotide adenylyltransferase (nadD, K00969) or nicotinamide mononucleotide adenylyltransferase (NMNAT, K06210)
5. NAD+ synthase (nadE, K01916) or NAD+ synthase (glutamine-hydrolysing) (NADSYN1, QNS1, K01950)

Logical definition
(K00278,K06989) K03517 K00767 (K00969,K06210) (K01916,K01950)

Pathways
* Nicotinate and nicotinamide metabolism (map00760)
* Metabolic pathways (map01100)
* Biosynthesis of cofactors (map01240)

References
* Begley TP et al. The biosynthesis of nicotinamide adenine dinucleotides in bacteria. Vitam Horm 61:103-19 (2001) doi:10.1016/s0083-6729(01)61003-3
* Katoh A et al. Early steps in the biosynthesis of NAD in Arabidopsis start with aspartate and occur in the plastid. Plant Physiol 141:851-7 (2006) doi:10.1104/pp.106.081091
